Retinal Glutamate Metabolic Pathway
Müller Cell Metabolic Signatures: Evolutionary Conservation and Disruption in Disease. Rebecca L. Pfeiffer, et al. Trends Endocrinol Metab. ;31(4):320-329. PMC7188339, F1

Red cell indicates GABAergic cell (amacrine or subset of horizontal cells). Blue cell indicates glutamatergic cells (bipolar cells or photoreceptors). Yellow central cell indicates Müller cell. Circles indicate transporters.
